BioModels MODEL9089538076: Ajay_Bhalla_2004_PKM_MKP3_Tuning (part 2 of 4)

Publication: PMID 15548210

29. Ras_minus_act_minus_craf: MAPK_slash_craf_minus_1_star_ [geometry] + Ras_slash_GTP_minus_Ras [geometry] <=> MAPK_slash_Raf_star__minus_GTP_minus_Ras [geometry]
   rate = kf * MAPK_slash_craf_minus_1_star_ * Ras_slash_GTP_minus_Ras - kb * MAPK_slash_Raf_star__minus_GTP_minus_Ras
   with kf = 1.49999e-14 litre^2 10^-6 mole^-1 second^-1, kb = 7.5e-16 litre second^-1
   Assume the binding is fast and limited only by the amount of Ras* available. So kf=kb/[craf-1] If kb is 1/sec, then kf = 1/0.2 uM = 1/(0.2 * 6e5) = 8.3e-6 Later: Raise it by 10 X to 4e-5 From Hallberg et al JBC 269:6 3913-3916 1994, 3% of cellular Raf is complexed with Ras. So we raise kb 4x to 4 This step needed to memb-anchor and activate Raf: Leevers et al Nature 369 411-414 May 16, 2003 Changed Ras and Raf to synaptic levels, an increase of about 2x for each. To maintain the percentage of complexed Raf, reduced the kf by 2.4 fold to 10.
30. Ras_slash_bg_minus_act_minus_GEF: BetaGamma [geometry] + Ras_slash_inact_minus_GEF [geometry] <=> Ras_slash_GEF_minus_Gprot_minus_bg [geometry]
   rate = kf * BetaGamma * Ras_slash_inact_minus_GEF - kb * Ras_slash_GEF_minus_Gprot_minus_bg
   with kf = 9.00004e-15 litre^2 10^-6 mole^-1 second^-1, kb = 1.5e-15 litre second^-1
   SoS/GEF is present at 50 nM ie 3e4/cell. BetaGamma maxes out at 9e4. Assume we have 1/3 of the GEF active when the BetaGamma is 1.5e4. so 1e4 * kb = 2e4 * 1.5e4 * kf, so kf/kb = 3e-5. The rate of this equil should be reasonably fast, say 1/sec
31. Ras_slash_dephosph_minus_GEF: Ras_slash_GEF_star_ [geometry] <=> Ras_slash_inact_minus_GEF [geometry]
   rate = kf * Ras_slash_GEF_star_ - kb * Ras_slash_inact_minus_GEF
   with kf = 1.5e-15 litre second^-1, kb = 0 litre second^-1
32. Ras_slash_Ras_minus_intrinsic_minus_GTPase: Ras_slash_GTP_minus_Ras [geometry] <=> Ras_slash_GDP_minus_Ras [geometry]
   rate = kf * Ras_slash_GTP_minus_Ras - kb * Ras_slash_GDP_minus_Ras
   with kf = 1.5e-19 litre second^-1, kb = 0 litre second^-1
   This is extremely slow (1e-4), but it is significant as so little GAP actually gets complexed with it that the total GTP turnover rises only by 2-3 X (see Gibbs et al, JBC 265(33) 20437-20422) and Eccleston et al JBC 268(36) 27012-27019 kf = 1e-4
33. Ras_slash_dephosph_minus_GAP: Ras_slash_GAP_star_ [geometry] <=> Ras_slash_GAP [geometry]
   rate = kf * Ras_slash_GAP_star_ - kb * Ras_slash_GAP
   with kf = 1.5e-16 litre second^-1, kb = 0 litre second^-1
   Assume a reasonably good rate for dephosphorylating it, 1/sec
34. Ras_slash_CaM_minus_bind_minus_GEF: Ras_slash_inact_minus_GEF [geometry] + CaM_minus_Ca4 [geometry] <=> Ras_slash_CaM_minus_GEF [geometry]
   rate = kf * Ras_slash_inact_minus_GEF * CaM_minus_Ca4 - kb * Ras_slash_CaM_minus_GEF
   with kf = 2.99997e-13 litre^2 10^-6 mole^-1 second^-1, kb = 1.5e-15 litre second^-1
   We have no numbers for this. It is probably between the two extremes represented by the CaMKII phosph states, and I have used guesses based on this. kf=1e-4 kb=1 The reaction is based on Farnsworth et al Nature 376 524-527 1995 2 Aug 2004 Raised Kf from 60 to 200 to achieve higher MAPK activation following Ca stimulus for PKM models. 3 Aug 2004. Lowered Kf to 100.
35. Ras_slash_dephosph_minus_inact_minus_GEF_star_: Ras_slash_inact_minus_GEF_star_ [geometry] <=> Ras_slash_inact_minus_GEF [geometry]
   rate = kf * Ras_slash_inact_minus_GEF_star_ - kb * Ras_slash_inact_minus_GEF
   with kf = 1.5e-15 litre second^-1, kb = 0 litre second^-1
36. EGFR_slash_act_EGFR: EGFR_slash_EGFR [geometry] + EGFR_slash_EGF [geometry] <=> EGFR_slash_L_dot_EGFR [geometry]
   rate = kf * EGFR_slash_EGFR * EGFR_slash_EGF - kb * EGFR_slash_L_dot_EGFR
   with kf = 6.30004e-15 litre^2 10^-6 mole^-1 second^-1, kb = 3.75e-16 litre second^-1
   Affinity of EGFR for EGF is complex: depends on [EGFR]. We\'ll assume fixed [EGFR] and use exptal affinity ~20 nM (see Sherrill and Kyte Biochem 1996 35 5705-5718, Berkers et al JBC 266:2 922-927 1991, Sorokin et al JBC 269:13 9752-9759 1994). Tau =~2 min (Davis et al JBC 263:11 5373-5379 1988) or Berkers Kass = 6.2e5/M/sec, Kdiss=3.5e-4/sec. Sherrill and Kyte have Hill Coeff=1.7
37. EGFR_slash_dephosph_Shc: EGFR_slash_SHC_star_ [geometry] <=> EGFR_slash_SHC [geometry]
   rate = kf * EGFR_slash_SHC_star_ - kb * EGFR_slash_SHC
   with kf = 2.50005e-18 litre second^-1, kb = 0 litre second^-1
   Time course of decline of phosph is 20 min. Part of this is the turnoff time of the EGFR itself. Lets assume a tau of 10 min for this dephosph. It may be wildly off.
38. EGFR_slash_Internalize: EGFR_slash_L_dot_EGFR [geometry] <=> EGFR_slash_Internal_L_dot_EGFR [geometry]
   rate = kf * EGFR_slash_L_dot_EGFR - kb * EGFR_slash_Internal_L_dot_EGFR
   with kf = 3e-18 litre second^-1, kb = 4.95e-19 litre second^-1
   See Helin and Beguinot JBC 266:13 1991 pg 8363-8368. In Fig 3 they have internalization tau about 10 min, equil at about 20% EGF available. So kf = 4x kb, and 1/(kf + kb) = 600 sec so kb = 1/3K = 3.3e-4, and kf = 1.33e-3. This doesn\'t take into account the unbound receptor, so we need to push the kf up a bit, to 0.002
39. Sos_slash_Shc_bind_Sos_dot_Grb2: Sos_slash_Sos_dot_Grb2 [geometry] + EGFR_slash_SHC_star_ [geometry] <=> Shc_star__dot_Sos_dot_Grb2 [geometry]
   rate = kf * Sos_slash_Sos_dot_Grb2 * EGFR_slash_SHC_star_ - kb * Shc_star__dot_Sos_dot_Grb2
   with kf = 7.49965e-16 litre^2 10^-6 mole^-1 second^-1, kb = 1.5e-16 litre second^-1
   Sasaoka et al JBC 269:51 pp 32621 1994, table on pg 32623 indicates that this pathway accounts for about 50% of the GEF activation. (88% - 39%). Error is large, about 20%. Fig 1 is most useful in constraining rates. Chook et al JBC 271:48 pp 30472, 1996 say that the Kd is 0.2 uM for Shc binding to EGFR. The Kd for Grb direct binding is 0.7, so we\'ll ignore it.
40. Sos_slash_Grb2_bind_Sos_star_: Sos_slash_Sos_star_ [geometry] + Sos_slash_Grb2 [geometry] <=> Sos_slash_Sos_star__dot_Grb2 [geometry]
   rate = kf * Sos_slash_Sos_star_ * Sos_slash_Grb2 - kb * Sos_slash_Sos_star__dot_Grb2
   with kf = 3.75003e-17 litre^2 10^-6 mole^-1 second^-1, kb = 2.52e-17 litre second^-1
   Same rates as Grb2_bind_Sos: Porfiri and McCormick JBC 271:10 pp 5871 1996 show that the binding is not affected by the phosph.
41. Sos_slash_dephosph_Sos: Sos_slash_Sos_star_ [geometry] <=> Sos_slash_Sos [geometry]
   rate = kf * Sos_slash_Sos_star_ - kb * Sos_slash_Sos
   with kf = 1.5e-18 litre second^-1, kb = 0 litre second^-1
   The only clue I have to these rates is from the time courses of the EGF activation, which is around 1 to 5 min. The dephosph would be expected to be of the same order, perhaps a bit longer. Lets use 0.002 which is about 8 min. Sep 17: The transient activation curve matches better with kf = 0.001
42. Sos_slash_Grb2_bind_Sos: Sos_slash_Grb2 [geometry] + Sos_slash_Sos [geometry] <=> Sos_slash_Sos_dot_Grb2 [geometry]
   rate = kf * Sos_slash_Grb2 * Sos_slash_Sos - kb * Sos_slash_Sos_dot_Grb2
   with kf = 3.75003e-17 litre^2 10^-6 mole^-1 second^-1, kb = 2.52e-17 litre second^-1
   As there are 2 SH3 domains, this reaction could be 2nd order. I have a Kd of 22 uM from peptide binding (Lemmon et al JBC 269:50 pg 31653). However, Chook et al JBC 271:48 pg30472 say it is 0.4uM with purified proteins, so we believe them. They say it is 1:1 binding.
43. PLC_g_slash_Ca_act_PLC_g: PLC_g_slash_PLC_g [geometry] + Ca [geometry] <=> PLC_g_slash_Ca_dot_PLC_g [geometry]
   rate = kf * PLC_g_slash_PLC_g * Ca - kb * PLC_g_slash_Ca_dot_PLC_g
   with kf = 2.7e-13 litre^2 10^-6 mole^-1 second^-1, kb = 1.5e-14 litre second^-1
   Nice curves from Homma et al JBC 263:14 6592-6598 1988 Fig 5c. The activity falls above 10 uM, but that is too high to reach physiologically anyway, so we\'ll ignore the higher pts and match the lower ones only. Half-max at 1 uM. But Wahl et al JBC 267:15 10447-10456 1992 have half-max at 56 nM which is what I\'ll use.
44. PLC_g_slash_Ca_act_PLC_g_star_: Ca [geometry] + PLC_g_slash_PLC_G_star_ [geometry] <=> PLC_g_slash_Ca_dot_PLC_g_star_ [geometry]
   rate = kf * Ca * PLC_g_slash_PLC_G_star_ - kb * PLC_g_slash_Ca_dot_PLC_g_star_
   with kf = 1.79996e-14 litre^2 10^-6 mole^-1 second^-1, kb = 1.5e-14 litre second^-1
   Again, we refer to Homma et al and Wahl et al, for preference using Wahl. Half-Max of the phosph form is at 316 nM. Use kb of 10 as this is likely to be pretty fast. Did some curve comparisons, and instead of 316 nM giving a kf of 5.27e-5, we will use 8e-5 for kf. 16 Sep 97. As we are now phosphorylating the Ca-bound form, equils have shifted. kf should now be 2e-5 to match the curves.
45. PLC_g_slash_dephosph_PLC_g: PLC_g_slash_Ca_dot_PLC_g_star_ [geometry] <=> PLC_g_slash_Ca_dot_PLC_g [geometry]
   rate = kf * PLC_g_slash_Ca_dot_PLC_g_star_ - kb * PLC_g_slash_Ca_dot_PLC_g
   with kf = 7.5e-17 litre second^-1, kb = 0 litre second^-1
46. CaMKII_slash_CaMKII_minus_bind_minus_CaM: CaM_minus_Ca4 [geometry] + CaMKII_slash_CaMKII [geometry] <=> CaMKII_slash_CaMKII_minus_CaM [geometry]
   rate = kf * CaM_minus_Ca4 * CaMKII_slash_CaMKII - kb * CaMKII_slash_CaMKII_minus_CaM
   with kf = 7.49993e-14 litre^2 10^-6 mole^-1 second^-1, kb = 7.5e-15 litre second^-1
   This is tricky. There is some cooperativity here arising from interactions between the subunits of the CAMKII holoenzyme. However, the stoichiometry is 1. Kb/Kf = 6e4 #/cell. Rate is fast (see Hanson et al Neuron 12 943-956 1994) so lets say kb = 10. This gives kf = 1.6667e-4 H&S AnnRev Biochem 92 give tau for dissoc as 0.2 sec at low Ca, 0.4 at high. Low Ca = 100 nM = physiol.
47. CaMKII_slash_CaMK_minus_thr286_minus_bind_minus_CaM: CaMKII_slash_CaMKII_minus_thr286 [geometry] + CaM_minus_Ca4 [geometry] <=> CaMKII_slash_CaMKII_minus_thr286_star__minus_CaM [geometry]
   rate = kf * CaMKII_slash_CaMKII_minus_thr286 * CaM_minus_Ca4 - kb * CaMKII_slash_CaMKII_minus_thr286_star__minus_CaM
   with kf = 1.50026e-12 litre^2 10^-6 mole^-1 second^-1, kb = 1.5e-16 litre second^-1
   Affinity is up 1000X. Time to release is about 20 sec, so the kb is OK at 0.1 This makes Kf around 1.6666e-3
48. CaMKII_slash_basal_minus_activity: CaMKII_slash_CaMKII [geometry] <=> CaMKII_slash_CaMKII_minus_thr286 [geometry]
   rate = kf * CaMKII_slash_CaMKII - kb * CaMKII_slash_CaMKII_minus_thr286
   with kf = 4.5e-18 litre second^-1, kb = 0 litre second^-1
   This reaction represents one of the big unknowns in CaMK-II biochemistry: what maintains the basal level of phosphorylation on thr 286 ? See Hanson and Schulman Ann Rev Biochem 1992 61:559-601, specially pg 580, for review. I have not been able to find any compelling mechanism in the literature, but fortunately the level of basal activity is well documented.
49. CaM_slash_CaM_minus_TR2_minus_bind_minus_Ca: CaM_slash_CaM [geometry] + 2 Ca [geometry] <=> CaM_minus_TR2_minus_Ca2 [geometry]
   rate = kf * CaM_slash_CaM * Ca^2 - kb * CaM_minus_TR2_minus_Ca2
   with kf = 1.08e-13 litre^3 10^-6 mole^-2 second^-1, kb = 1.08e-13 litre second^-1
   Lets use the fast rate consts here. Since the rates are so different, I am not sure whether the order is relevant. These correspond to the TR2C fragment. We use the Martin et al rates here, plus the Drabicowski binding consts. All are scaled by 3X to cell temp. kf = 2e-10 kb = 72 Stemmer & Klee: K1=.9, K2=1.1. Assume 1.0uM for both. kb/kf=3.6e11. If kb=72, kf = 2e-10 (Exactly the same !)....
50. CaM_slash_CaM_minus_TR2_minus_Ca2_minus_bind_minus_Ca: CaM_minus_TR2_minus_Ca2 [geometry] + Ca [geometry] <=> CaM_minus_Ca3 [geometry]
   rate = kf * CaM_minus_TR2_minus_Ca2 * Ca - kb * CaM_minus_Ca3
   with kf = 5.4e-15 litre^2 10^-6 mole^-1 second^-1, kb = 1.5e-14 litre second^-1
   K3 = 21.5, K4 = 2.8. Assuming that the K4 step happens first, we get kb/kf = 2.8 uM = 1.68e6 so kf =6e-6 assuming kb = 10
51. CaM_slash_CaM_minus_Ca3_minus_bind_minus_Ca: CaM_minus_Ca3 [geometry] + Ca [geometry] <=> CaM_minus_Ca4 [geometry]
   rate = kf * CaM_minus_Ca3 * Ca - kb * CaM_minus_Ca4
   with kf = 6.97504e-16 litre^2 10^-6 mole^-1 second^-1, kb = 1.5e-14 litre second^-1
   Use K3 = 21.5 uM here from Stemmer and Klee table 3. kb/kf =21.5 * 6e5 so kf = 7.75e-7, kb = 10
52. CaM_slash_neurogranin_minus_bind_minus_CaM: CaM_slash_neurogranin [geometry] + CaM_slash_CaM [geometry] <=> CaM_slash_neurogranin_minus_CaM [geometry]
   rate = kf * CaM_slash_neurogranin * CaM_slash_CaM - kb * CaM_slash_neurogranin_minus_CaM
   with kf = 4.49996e-16 litre^2 10^-6 mole^-1 second^-1, kb = 1.5e-15 litre second^-1
   Surprisingly, no direct info on rates from neurogranin at this time. These rates are based on GAP-43 binding studies. As GAP-43 and neurogranin share near identity in the CaM/PKC binding regions, and also similarity in phosph and dephosph rates, I am borrowing GAP-43 kinetic info. See Alexander et al JBC 262:13 6108-6113 1987
53. CaM_slash_dephosph_minus_neurogranin: CaM_slash_neurogranin_star_ [geometry] <=> CaM_slash_neurogranin [geometry]
   rate = kf * CaM_slash_neurogranin_star_ - kb * CaM_slash_neurogranin
   with kf = 7.5e-18 litre second^-1, kb = 0 litre second^-1
   This is put in to keep the basal levels of neurogranin* experimentally reasonable. From various papers, specially Ramakers et al JBC 270:23 1995 13892-13898, it looks like the basal level of phosph is between 20 and 40%. I est around 25 % The kf of 0.005 gives around this level at basal PKC activity levels of 0.1 uM active PKC.
54. PP1_slash_Inact_minus_PP1: PP1_slash_I1_star_ [geometry] + PP1_minus_active [geometry] <=> PP1_slash_PP1_minus_I1_star_ [geometry]
   rate = kf * PP1_slash_I1_star_ * PP1_minus_active - kb * PP1_slash_PP1_minus_I1_star_
   with kf = 7.49966e-13 litre^2 10^-6 mole^-1 second^-1, kb = 1.5e-16 litre second^-1
   K inhib = 1nM from Cohen Ann Rev Bioch 1989, 4 nM from Foukes et al Assume 2 nM. kf /kb = 8.333e-4
55. PP1_slash_dissoc_minus_PP1_minus_I1: PP1_slash_PP1_minus_I1 [geometry] <=> PP1_minus_active [geometry] + PP1_slash_I1 [geometry]
   rate = kf * PP1_slash_PP1_minus_I1 - kb * PP1_minus_active * PP1_slash_I1
   with kf = 1.5e-15 litre second^-1, kb = 0 litre^2 10^-6 mole^-1 second^-1
   Let us assume that the equil in this case is very far over to the right. This is probably safe.
56. PP2B_slash_Ca_minus_bind_minus_CaNAB_minus_Ca2: 2 Ca [geometry] + PP2B_slash_CaNAB_minus_Ca2 [geometry] <=> CaNAB_minus_Ca4 [geometry]
   rate = kf * Ca^2 * PP2B_slash_CaNAB_minus_Ca2 - kb * CaNAB_minus_Ca4
   with kf = 5.39995e-15 litre^3 10^-6 mole^-2 second^-1, kb = 1.5e-15 litre second^-1
   This process is probably much more complicated and involves CaM. However, as I can\'t find detailed info I am bundling this into a single step. Based on Steemer and Klee pg 6863, the Kact is 0.5 uM. kf/kb = 1/(0.5 * 6e5)^2 = 1.11e-11
57. PP2B_slash_Ca_minus_bind_minus_CaNAB: PP2B_slash_CaNAB [geometry] + 2 Ca [geometry] <=> PP2B_slash_CaNAB_minus_Ca2 [geometry]
   rate = kf * PP2B_slash_CaNAB * Ca^2 - kb * PP2B_slash_CaNAB_minus_Ca2
   with kf = 1.50125e-11 litre^3 10^-6 mole^-2 second^-1, kb = 1.5e-15 litre second^-1
   going on the experience with CaM, we put the fast (high affinity) sites first. We only know (Stemmer and Klee) that the affinity is < 70 nM. Assuming 10 nM at first, we get kf = 2.78e-8, kb = 1. Try 20 nM. kf = 7e-9, kb = 1
58. PP2B_slash_CaM_minus_Ca2_minus_bind_minus_CaNAB: CaNAB_minus_Ca4 [geometry] + CaM_minus_TR2_minus_Ca2 [geometry] <=> PP2B_slash_CaMCa2_minus_CANAB [geometry]
   rate = kf * CaNAB_minus_Ca4 * CaM_minus_TR2_minus_Ca2 - kb * PP2B_slash_CaMCa2_minus_CANAB
   with kf = 3.60005e-16 litre^2 10^-6 mole^-1 second^-1, kb = 1.5e-15 litre second^-1
   Disabled. See notes for PP2B7.g
59. PP2B_slash_CaMCa3_minus_bind_minus_CaNAB: CaM_minus_Ca3 [geometry] + CaNAB_minus_Ca4 [geometry] <=> PP2B_slash_CaMCa3_minus_CaNAB [geometry]
   rate = kf * CaM_minus_Ca3 * CaNAB_minus_Ca4 - kb * PP2B_slash_CaMCa3_minus_CaNAB
   with kf = 3.35705e-15 litre^2 10^-6 mole^-1 second^-1, kb = 1.5e-15 litre second^-1
60. PP2B_slash_CaMCa4_minus_bind_minus_CaNAB: CaM_minus_Ca4 [geometry] + CaNAB_minus_Ca4 [geometry] <=> PP2B_slash_CaMCa4_minus_CaNAB [geometry]
   rate = kf * CaM_minus_Ca4 * CaNAB_minus_Ca4 - kb * PP2B_slash_CaMCa4_minus_CaNAB
   with kf = 9.00004e-13 litre^2 10^-6 mole^-1 second^-1, kb = 1.5e-15 litre second^-1
61. PKA_slash_cAMP_minus_bind_minus_site_minus_B1: PKA_slash_R2C2 [geometry] + cAMP [geometry] <=> PKA_slash_R2C2_minus_cAMP [geometry]
   rate = kf * PKA_slash_R2C2 * cAMP - kb * PKA_slash_R2C2_minus_cAMP
   with kf = 8.1e-14 litre^2 10^-6 mole^-1 second^-1, kb = 4.95e-14 litre second^-1
   Hasler et al FASEB J 6:2734-2741 1992 say Kd =1e-7M for type II, 5.6e-8 M for type I. Take mean which comes to 2e-13 #/cell Smith et al PNAS USA 78:3 1591-1595 1981 have better data. First kf/kb=2.1e7/M = 3.5e-5 (#/cell). Ogreid and Doskeland Febs Lett 129:2 287-292 1981 have figs suggesting time course of complete assoc is < 1 min.
62. PKA_slash_cAMP_minus_bind_minus_site_minus_B2: PKA_slash_R2C2_minus_cAMP [geometry] + cAMP [geometry] <=> PKA_slash_R2C2_minus_cAMP2 [geometry]
   rate = kf * PKA_slash_R2C2_minus_cAMP * cAMP - kb * PKA_slash_R2C2_minus_cAMP2
   with kf = 8.1e-14 litre^2 10^-6 mole^-1 second^-1, kb = 4.95e-14 litre second^-1
   For now let us set this to the same Km (1e-7M) as site B. This gives kf/kb = .7e-7M * 1e6 / (6e5^2) : 1/(6e5^2) = 2e-13:2.77e-12 Smith et al have better values. They say that this is cooperative, so the consts are now kf/kb =8.3e-4
63. PKA_slash_cAMP_minus_bind_minus_site_minus_A1: PKA_slash_R2C2_minus_cAMP2 [geometry] + cAMP [geometry] <=> PKA_slash_R2C2_minus_cAMP3 [geometry]
   rate = kf * PKA_slash_R2C2_minus_cAMP2 * cAMP - kb * PKA_slash_R2C2_minus_cAMP3
   with kf = 1.125e-13 litre^2 10^-6 mole^-1 second^-1, kb = 1.65e-13 litre second^-1
64. PKA_slash_cAMP_minus_bind_minus_site_minus_A2: cAMP [geometry] + PKA_slash_R2C2_minus_cAMP3 [geometry] <=> PKA_slash_R2C2_minus_cAMP4 [geometry]
   rate = kf * cAMP * PKA_slash_R2C2_minus_cAMP3 - kb * PKA_slash_R2C2_minus_cAMP4
   with kf = 1.125e-13 litre^2 10^-6 mole^-1 second^-1, kb = 4.875e-14 litre second^-1
65. PKA_slash_Release_minus_C1: PKA_slash_R2C2_minus_cAMP4 [geometry] <=> PKA_minus_active [geometry] + PKA_slash_R2C_minus_cAMP4 [geometry]
   rate = kf * PKA_slash_R2C2_minus_cAMP4 - kb * PKA_minus_active * PKA_slash_R2C_minus_cAMP4
   with kf = 9e-14 litre second^-1, kb = 2.7e-14 litre^2 10^-6 mole^-1 second^-1
   This has to be fast, as the activation of PKA by cAMP is also fast. kf was 10
66. PKA_slash_Release_minus_C2: PKA_slash_R2C_minus_cAMP4 [geometry] <=> PKA_minus_active [geometry] + PKA_slash_R2_minus_cAMP4 [geometry]
   rate = kf * PKA_slash_R2C_minus_cAMP4 - kb * PKA_minus_active * PKA_slash_R2_minus_cAMP4
   with kf = 9e-14 litre second^-1, kb = 2.7e-14 litre^2 10^-6 mole^-1 second^-1
67. PKA_slash_inhib_minus_PKA: PKA_minus_active [geometry] + PKA_slash_PKA_minus_inhibitor [geometry] <=> PKA_slash_inhibited_minus_PKA [geometry]
   rate = kf * PKA_minus_active * PKA_slash_PKA_minus_inhibitor - kb * PKA_slash_inhibited_minus_PKA
   with kf = 9.00005e-14 litre^2 10^-6 mole^-1 second^-1, kb = 1.5e-15 litre second^-1
   This has to be set to zero for matching the expts in vitro. In vivo we need to consider the inhibition though. kf = 1e-5 kb = 1
68. AC_slash_CaM_minus_bind_minus_AC1: CaM_minus_Ca4 [geometry] + AC_slash_AC1 [geometry] <=> AC_slash_AC1_minus_CaM [geometry]
   rate = kf * CaM_minus_Ca4 * AC_slash_AC1 - kb * AC_slash_AC1_minus_CaM
   with kf = 7.49993e-14 litre^2 10^-6 mole^-1 second^-1, kb = 1.5e-15 litre second^-1
   Half-max at 20 nM CaM (Tang et al JBC 266:13 8595-8603 1991 kb/kf = 20 nM = 12000 #/cell so kf = kb/12000 = kb * 8.333e-5
69. AC_slash_dephosph_minus_AC2: AC_slash_AC2_star_ [geometry] <=> AC_slash_AC2 [geometry]
   rate = kf * AC_slash_AC2_star_ - kb * AC_slash_AC2
   with kf = 1.5e-16 litre second^-1, kb = 0 litre second^-1
   Random rate.
70. AC_slash_Gs_minus_bind_minus_AC2: AC_slash_AC2 [geometry] + Gs_minus_alpha [geometry] <=> AC_slash_AC2_minus_Gs [geometry]
   rate = kf * AC_slash_AC2 * Gs_minus_alpha - kb * AC_slash_AC2_minus_Gs
   with kf = 7.49993e-13 litre^2 10^-6 mole^-1 second^-1, kb = 1.5e-15 litre second^-1
   Half-max at around 3nM = kb/kf from fig 5 in Feinstein et al PNAS USA 88 10173-10177 1991 kf = kb/1800 = 5.56e-4 kb Ofer\'s thesis data indicates it is more like 2 nM. kf = kb/1200 = 8.33e-4
71. AC_slash_Gs_minus_bind_minus_AC1: Gs_minus_alpha [geometry] + AC_slash_AC1 [geometry] <=> AC_slash_AC1_minus_Gs [geometry]
   rate = kf * Gs_minus_alpha * AC_slash_AC1 - kb * AC_slash_AC1_minus_Gs
   with kf = 1.89e-13 litre^2 10^-6 mole^-1 second^-1, kb = 1.5e-15 litre second^-1
   Half-max 8nM from Tang et al JBC266:13 8595-8603 kb/kf = 8 nM = 4800#/cell so kf = kb * 2.08e-4
72. AC_slash_Gs_minus_bind_minus_AC2_star_: Gs_minus_alpha [geometry] + AC_slash_AC2_star_ [geometry] <=> AC_slash_AC2_star__minus_Gs [geometry]
   rate = kf * Gs_minus_alpha * AC_slash_AC2_star_ - kb * AC_slash_AC2_star__minus_Gs
   with kf = 1.24992e-12 litre^2 10^-6 mole^-1 second^-1, kb = 1.5e-15 litre second^-1
   kb/kf = 1.2 nM so kf = kb/720 = 1.3888 * kb.
73. AC_slash_dephosph_minus_PDE: AC_slash_cAMP_minus_PDE_star_ [geometry] <=> AC_slash_cAMP_minus_PDE [geometry]
   rate = kf * AC_slash_cAMP_minus_PDE_star_ - kb * AC_slash_cAMP_minus_PDE
   with kf = 1.5e-16 litre second^-1, kb = 0 litre second^-1
   The rates for this are poorly constrained. In adipocytes (probably a different PDE) the dephosphorylation is complete within 15 min, but there are no intermediate time points so it could be much faster. Identity of phosphatase etc is still unknown.
74. AC_slash_CaM_bind_PDE1: AC_slash_PDE1 [geometry] + CaM_minus_Ca4 [geometry] <=> AC_slash_CaM_dot_PDE1 [geometry]
   rate = kf * AC_slash_PDE1 * CaM_minus_Ca4 - kb * AC_slash_CaM_dot_PDE1
   with kf = 1.08e-12 litre^2 10^-6 mole^-1 second^-1, kb = 7.5e-15 litre second^-1
   For olf epi PDE1, affinity is 7 nM. Assume same for brain. Reaction should be pretty fast. Assume kb = 5/sec. Then kf = 5 / (0.007 * 6e5) = 1.2e-3
75. Ca_stoch: Ca_input [geometry] <=> Ca [geometry]
   rate = kf * Ca_input - kb * Ca
   with kf = 1.5e-13 litre second^-1, kb = 1.5e-13 litre second^-1
76. MKP3_slash_translocation: 2 MAPK_star_ [geometry] <=> MKP3_slash_nuc_MAPK_star_ [geometry]
   rate = kf * MAPK_star_^2 - kb * MKP3_slash_nuc_MAPK_star_
   with kf = 3.75003e-19 litre^2 10^-6 mole^-1 second^-1, kb = 1.5e-18 litre second^-1
77. MKP3_slash_basal_transcription: MKP3_slash_nucleotides [geometry] <=> MKP3_slash_MKP3_synthesis [geometry]
   rate = kf * MKP3_slash_nucleotides - kb * MKP3_slash_MKP3_synthesis
   with kf = 1.5e-21 litre second^-1, kb = 1.5e-18 litre second^-1
   Reverse reaction is for turning off the synthesis.
78. MKP3_slash_MKP3_minus_turnover: MKP3_slash_MKP_minus_3 [geometry] <=> MKP3_slash_ubiquitination [geometry]
   rate = kf * MKP3_slash_MKP_minus_3 - kb * MKP3_slash_ubiquitination
   with kf = 7.5e-19 litre second^-1, kb = 0 litre second^-1
79. PKM_slash_trigger_PKM: PKM_slash_Ca_detector [geometry] + 2 Ca [geometry] <=> PKM_slash_Ca_dot_detector_complex [geometry]
   rate = kf * PKM_slash_Ca_detector * Ca^2 - kb * PKM_slash_Ca_dot_detector_complex
   with kf = 1.50004e-16 litre^3 10^-6 mole^-2 second^-1, kb = 6e-16 litre second^-1
80. PKM_slash_PKM_degradation: PKC_slash_PKM_minus_zeta [geometry] <=> PKM_slash_degraded_PKM [geometry]
   rate = kf * PKC_slash_PKM_minus_zeta - kb * PKM_slash_degraded_PKM
   with kf = 7.5e-19 litre second^-1, kb = 0 litre second^-1
   Time-course of 2 hours.
81. PKM_slash_turn_off_activator: PKM_slash_PKM_synthesis [geometry] <=> PKM_slash_PKM_activator [geometry]
   rate = kf * PKM_slash_PKM_synthesis - kb * PKM_slash_PKM_activator
   with kf = 1.5e-18 litre second^-1, kb = 0 litre second^-1
82. PLA2_slash_PLA2_minus_Ca_star__slash_kenz_1: PLA2_slash_APC [geometry] + PLA2_slash_PLA2_minus_Ca_star_ [geometry] <=> PLA2_slash_PLA2_minus_Ca_star__slash_kenz_slash_kenz_cplx [geometry]
   rate = k1 * PLA2_slash_APC * PLA2_slash_PLA2_minus_Ca_star_ - k2 * PLA2_slash_PLA2_minus_Ca_star__slash_kenz_slash_kenz_cplx
   with k1 = 2.025e-15 litre^2 10^-6 mole^-1 second^-1, k2 = 3.24e-14 litre second^-1
   10 x raise oct22 12 x oct 24, set k2 = 4 * k3
83. PLA2_slash_PLA2_minus_Ca_star__slash_kenz_2: PLA2_slash_PLA2_minus_Ca_star__slash_kenz_slash_kenz_cplx [geometry] => AA [geometry] + PLA2_slash_PLA2_minus_Ca_star_ [geometry]
   rate = k3 * PLA2_slash_PLA2_minus_Ca_star__slash_kenz_slash_kenz_cplx
   with k3 = 8.1e-15 litre second^-1
84. PLA2_slash_PIP2_minus_PLA2_star__slash_kenz_1: PLA2_slash_APC [geometry] + PLA2_slash_PIP2_minus_PLA2_star_ [geometry] <=> PLA2_slash_PIP2_minus_PLA2_star__slash_kenz_slash_kenz_cplx [geometry]
   rate = k1 * PLA2_slash_APC * PLA2_slash_PIP2_minus_PLA2_star_ - k2 * PLA2_slash_PIP2_minus_PLA2_star__slash_kenz_slash_kenz_cplx
   with k1 = 4.14005e-15 litre^2 10^-6 mole^-1 second^-1, k2 = 6.624e-14 litre second^-1
   10 X raise oct 22 12 X further raise oct 24 to allow for correct conc of enzyme
85. PLA2_slash_PIP2_minus_PLA2_star__slash_kenz_2: PLA2_slash_PIP2_minus_PLA2_star__slash_kenz_slash_kenz_cplx [geometry] => AA [geometry] + PLA2_slash_PIP2_minus_PLA2_star_ [geometry]
   rate = k3 * PLA2_slash_PIP2_minus_PLA2_star__slash_kenz_slash_kenz_cplx
   with k3 = 1.656e-14 litre second^-1
86. PLA2_slash_PIP2_minus_Ca_minus_PLA2_star__slash_kenz_1: PLA2_slash_APC [geometry] + PLA2_slash_PIP2_minus_Ca_minus_PLA2_star_ [geometry] <=> PLA2_slash_PIP2_minus_Ca_minus_PLA2_star__slash_kenz_slash_kenz_cplx [geometry]
   rate = k1 * PLA2_slash_APC * PLA2_slash_PIP2_minus_Ca_minus_PLA2_star_ - k2 * PLA2_slash_PIP2_minus_Ca_minus_PLA2_star__slash_kenz_slash_kenz_cplx
   with k1 = 1.35e-14 litre^2 10^-6 mole^-1 second^-1, k2 = 2.16e-13 litre second^-1
   10 x raise oct 22 12 x and rescale for k2 = 4 * k3 convention oct 24 Increase further to get the match to expt, which was spoilt due to large accumulation of PLA2 in the enzyme complexed forms. Lets raise k3, leaving the others at k1 = 1.5e-5 and k2 = 144 since they are large already.
87. PLA2_slash_PIP2_minus_Ca_minus_PLA2_star__slash_kenz_2: PLA2_slash_PIP2_minus_Ca_minus_PLA2_star__slash_kenz_slash_kenz_cplx [geometry] => AA [geometry] + PLA2_slash_PIP2_minus_Ca_minus_PLA2_star_ [geometry]
   rate = k3 * PLA2_slash_PIP2_minus_Ca_minus_PLA2_star__slash_kenz_slash_kenz_cplx
   with k3 = 5.4e-14 litre second^-1
88. PLA2_slash_DAG_minus_Ca_minus_PLA2_star__slash_kenz_1: PLA2_slash_APC [geometry] + PLA2_slash_DAG_minus_Ca_minus_PLA2_star_ [geometry] <=> PLA2_slash_DAG_minus_Ca_minus_PLA2_star__slash_kenz_slash_kenz_cplx [geometry]
   rate = k1 * PLA2_slash_APC * PLA2_slash_DAG_minus_Ca_minus_PLA2_star_ - k2 * PLA2_slash_DAG_minus_Ca_minus_PLA2_star__slash_kenz_slash_kenz_cplx
   with k1 = 2.25004e-14 litre^2 10^-6 mole^-1 second^-1, k2 = 3.6e-13 litre second^-1
   10 X raise oct 22 12 X raise oct 24 + conversion to k2 =4 * k3
89. PLA2_slash_DAG_minus_Ca_minus_PLA2_star__slash_kenz_2: PLA2_slash_DAG_minus_Ca_minus_PLA2_star__slash_kenz_slash_kenz_cplx [geometry] => AA [geometry] + PLA2_slash_DAG_minus_Ca_minus_PLA2_star_ [geometry]
   rate = k3 * PLA2_slash_DAG_minus_Ca_minus_PLA2_star__slash_kenz_slash_kenz_cplx
   with k3 = 9e-14 litre second^-1
90. PLA2_slash_PLA2_star__minus_Ca_slash_kenz_1: PLA2_slash_APC [geometry] + PLA2_slash_PLA2_star__minus_Ca [geometry] <=> PLA2_slash_PLA2_star__minus_Ca_slash_kenz_slash_kenz_cplx [geometry]
   rate = k1 * PLA2_slash_APC * PLA2_slash_PLA2_star__minus_Ca - k2 * PLA2_slash_PLA2_star__minus_Ca_slash_kenz_slash_kenz_cplx
   with k1 = 4.49996e-14 litre^2 10^-6 mole^-1 second^-1, k2 = 7.2e-13 litre second^-1
   This form should be 3 to 6 times as fast as the Ca-only form. I have scaled by 4x which seems to give a 5x rise. 10x raise Oct 22 12 x oct 24, changed k2 = 4 * k3